phenyl-N-tert-butylnitrone
Rattus norvegicus, Comparative Toxicogenomics Database, MeSH C029217

Interactions in context:
- phenyl-N-tert-butylnitrone inhibits the reaction [manganese chloride results in increased expression of FN1 mRNA] (PMID 19524604)
- phenyl-N-tert-butylnitrone inhibits the reaction [Capsaicin results in increased expression of GRIN1 protein modified form] (PMID 17317010)
- [phenyl-N-tert-butylnitrone co-treated with LHB protein] results in increased chemical synthesis of Testosterone (PMID 16054318)
- phenyl-N-tert-butylnitrone inhibits the reaction [2,2'-dipyridyl disulfide results in increased phosphorylation of and results in increased activity of MAPK1 protein] (PMID 11331359)
- phenyl-N-tert-butylnitrone inhibits the reaction [pirinixic acid results in increased expression of UCP2 protein] (PMID 18183618)

Effects on cell and tissue processes:
- phenyl-N-tert-butylnitrone inhibits the reaction [Diazinon results in decreased neuron projection development], in Hippocampus, Neurons, Cells, Cultured (PMID 24561003)
- phenyl-N-tert-butylnitrone inhibits the reaction [diazoxon results in decreased neuron projection development], in Hippocampus, Neurons, Cells, Cultured (PMID 24561003)
